Arachidonate metabolism: steps and enzymes across species (part 2 of 2)

Class: Lipid metabolism. Curated in 16 organisms.

- Cytochrome P450 4F12 (EC 1.14.14.1), 1 protein: an organic molecule + reduced [NADPH--hemoprotein reductase] + O2 = an alcohol + oxidized [NADPH--hemoprotein reductase] + H2O + H(+); (5Z,8Z,11Z,14Z)-eicosatetraenoate + reduced [NADPH--hemoprotein reductase] + O2 = 18-hydroxy-(5Z,8Z,11Z,14Z)-eicosatetraenoate + oxidized [NADPH--hemoprotein reductase] + H2O + H(+); (7Z,10Z,13Z,16Z,19Z)-docosapentaenoate + reduced [NADPH--hemoprotein reductase] + O2 = 10,11-epoxy-(7Z,13Z,16Z,19Z)-docosatetraenoate + oxidized [NADPH--hemoprotein reductase] + H2O + H(+); (7Z,10Z,13Z,16Z,19Z)-docosapentaenoate + reduced [NADPH--hemoprotein reductase] + O2 = 13,14-epoxy-(7Z,10Z,16Z,19Z)-docosatetraenoate + oxidized [NADPH--hemoprotein reductase] + H2O + H(+); (7Z,10Z,13Z,16Z,19Z)-docosapentaenoate + reduced [NADPH--hemoprotein reductase] + O2 = 16,17-epoxy-(7Z,10Z,13Z,19Z)-docosatetraenoate + oxidized [NADPH--hemoprotein reductase] + H2O + H(+); (7Z,10Z,13Z,16Z,19Z)-docosapentaenoate + reduced [NADPH--hemoprotein reductase] + O2 = 19,20-epoxy-(7Z,10Z,13Z,16Z)-docosatetraenoate + oxidized [NADPH--hemoprotein reductase] + H2O + H(+); (4Z,7Z,10Z,13Z,16Z,19Z)-docosahexaenoate + reduced [NADPH--hemoprotein reductase] + O2 = 10,11-epoxy-(4Z,7Z,13Z,16Z,19Z)-docosapentaenoate + oxidized [NADPH--hemoprotein reductase] + H2O + H(+); (4Z,7Z,10Z,13Z,16Z,19Z)-docosahexaenoate + reduced [NADPH--hemoprotein reductase] + O2 = 13,14-epoxy-(4Z,7Z,10Z,16Z,19Z)-docosapentaenoate + oxidized [NADPH--hemoprotein reductase] + H2O + H(+); (4Z,7Z,10Z,13Z,16Z,19Z)-docosahexaenoate + reduced [NADPH--hemoprotein reductase] + O2 = 16,17-epoxy-(4Z,7Z,10Z,13Z,19Z)-docosapentaenoate + oxidized [NADPH--hemoprotein reductase] + H2O + H(+); (4Z,7Z,10Z,13Z,16Z,19Z)-docosahexaenoate + reduced [NADPH--hemoprotein reductase] + O2 = 19,20-epoxy-(4Z,7Z,10Z,13Z,16Z)-docosapentaenoate + oxidized [NADPH--hemoprotein reductase] + H2O + H(+)
- Cytochrome P450 4F2 (EC 1.14.14.1, 1.14.14.79, 1.14.14.94, 1.14.14.78), 1 protein: an organic molecule + reduced [NADPH--hemoprotein reductase] + O2 = an alcohol + oxidized [NADPH--hemoprotein reductase] + H2O + H(+); (5Z,8Z,11Z,14Z)-eicosatetraenoate + reduced [NADPH--hemoprotein reductase] + O2 = 20-hydroxy-(5Z,8Z,11Z,14Z)-eicosatetraenoate + oxidized [NADPH--hemoprotein reductase] + H2O + H(+); (5Z,8Z,11Z)-eicosatrienoate + reduced [NADPH--hemoprotein reductase] + O2 = 20-hydroxy-(5Z,8Z,11Z)-eicosatrienoate + oxidized [NADPH--hemoprotein reductase] + H2O + H(+); (5Z,8Z,11Z,14Z,17Z)-eicosapentaenoate + reduced [NADPH--hemoprotein reductase] + O2 = 20-hydroxy-(5Z,8Z,11Z,14Z,17Z)-eicosapentaenoate + oxidized [NADPH--hemoprotein reductase] + H2O + H(+); (4Z,7Z,10Z,13Z,16Z,19Z)-docosahexaenoate + reduced [NADPH--hemoprotein reductase] + O2 = 22-hydroxy-(4Z,7Z,10Z,13Z,16Z,19Z)-docosahexaenoate + oxidized [NADPH--hemoprotein reductase] + H2O + H(+); 8,9-epoxy-(5Z,11Z,14Z)-eicosatrienoate + reduced [NADPH--hemoprotein reductase] + O2 = 20-hydroxy-8,9-epoxy-(5Z,11Z,14Z)-eicosatrienoate + oxidized [NADPH--hemoprotein reductase] + H2O + H(+); (9S,10R)-epoxy-octadecanoate + reduced [NADPH--hemoprotein reductase] + O2 = 18-hydroxy-(9S,10R)-epoxy-octadecanoate + oxidized [NADPH--hemoprotein reductase] + H2O + H(+); (9R,10S)-epoxy-octadecanoate + reduced [NADPH--hemoprotein reductase] + O2 = 18-hydroxy-(9R,10S)-epoxy-octadecanoate + oxidized [NADPH--hemoprotein reductase] + H2O + H(+); 12,13-epoxy-(9Z)-octadecenoate + reduced [NADPH--hemoprotein reductase] + O2 = 18-hydroxy-12,13-epoxy-(9Z)-octadecenoate + oxidized [NADPH--hemoprotein reductase] + H2O + H(+); 9,10-epoxy-(12Z)-octadecenoate + reduced [NADPH--hemoprotein reductase] + O2 = 18-hydroxy-9,10-epoxy-(12Z)-octadecenoate + oxidized [NADPH--hemoprotein reductase] + H2O + H(+); 8-hydroxy-(5Z,9E,11Z,14Z)-eicosatetraenoate + reduced [NADPH--hemoprotein reductase] + O2 = 8,20-dihydroxy-(5Z,9E,11Z,14Z)-eicosatetraenoate + oxidized [NADPH--hemoprotein reductase] + H2O + H(+); 12-hydroxy-(5Z,8Z,10E,14Z)-eicosatetraenoate + reduced [NADPH--hemoprotein reductase] + O2 = 12,20-dihydroxy-(5Z,8Z,10E,14Z)-eicosatetraenoate + oxidized [NADPH--hemoprotein reductase] + H2O + H(+); 12-hydroxyoctadecanoate + reduced [NADPH--hemoprotein reductase] + O2 = 12,18-dihydroxyoctadecanoate + oxidized [NADPH--hemoprotein reductase] + H2O + H(+); docosanoate + reduced [NADPH--hemoprotein reductase] + O2 = 22-hydroxydocosanoate + oxidized [NADPH--hemoprotein reductase] + H2O + H(+); 22-hydroxydocosanoate + reduced [NADPH--hemoprotein reductase] + O2 = 22-oxodocosanoate + oxidized [NADPH--hemoprotein reductase] + 2 H2O + H(+); 22-oxodocosanoate + reduced [NADPH--hemoprotein reductase] + O2 = docosanedioate + oxidized [NADPH--hemoprotein reductase] + H2O + 2 H(+); tetracosanoate + reduced [NADPH--hemoprotein reductase] + O2 = 24-hydroxytetracosanoate + oxidized [NADPH--hemoprotein reductase] + H2O + H(+); hexacosanoate + reduced [NADPH--hemoprotein reductase] + O2 = 26-hydroxyhexacosanoate + oxidized [NADPH--hemoprotein reductase] + H2O + H(+); 26-hydroxyhexacosanoate + reduced [NADPH--hemoprotein reductase] + O2 = 26-oxohexacosanoate + oxidized [NADPH--hemoprotein reductase] + 2 H2O + H(+); 26-oxohexacosanoate + reduced [NADPH--hemoprotein reductase] + O2 = hexacosanedioate + oxidized [NADPH--hemoprotein reductase] + H2O + 2 H(+); 3-hydroxyoctadecanoate + reduced [NADPH--hemoprotein reductase] + O2 = 3,18-dihydroxyoctadecanoate + oxidized [NADPH--hemoprotein reductase] + H2O + H(+); 3-hydroxyhexadecanoate + reduced [NADPH--hemoprotein reductase] + O2 = 3,16-dihydroxyhexadecanoate + oxidized [NADPH--hemoprotein reductase] + H2O + H(+); leukotriene B4 + reduced [NADPH--hemoprotein reductase] + O2 = 20-hydroxy-leukotriene B4 + oxidized [NADPH--hemoprotein reductase] + H2O + H(+); 6-trans-leukotriene B4 + reduced [NADPH--hemoprotein reductase] + O2 = 20-hydroxy-6-trans-leukotriene B4 + oxidized [NADPH--hemoprotein reductase] + H2O + H(+); lipoxin A4 + reduced [NADPH--hemoprotein reductase] + O2 = 20-hydroxy-lipoxin A4 + oxidized [NADPH--hemoprotein reductase] + H2O + H(+); menaquinone-4 + reduced [NADPH--hemoprotein reductase] + O2 = omega-hydroxymenaquinone-4 + oxidized [NADPH--hemoprotein reductase] + H2O + H(+); phylloquinone + reduced [NADPH--hemoprotein reductase] + O2 = omega-hydroxyphylloquinone + oxidized [NADPH--hemoprotein reductase] + H2O + H(+); (+)-alpha-tocopherol + reduced [NADPH--hemoprotein reductase] + O2 = 13-hydroxy-alpha-tocopherol + oxidized [NADPH--hemoprotein reductase] + H2O + H(+); gamma-tocopherol + NADPH + O2 + H(+) = 13-hydroxy-gamma-tocopherol + NADP(+) + H2O
- Cytochrome P450 4F3 (EC 1.14.14.1, 1.14.14.79, 1.14.14.94), 1 protein: an organic molecule + reduced [NADPH--hemoprotein reductase] + O2 = an alcohol + oxidized [NADPH--hemoprotein reductase] + H2O + H(+); leukotriene B4 + reduced [NADPH--hemoprotein reductase] + O2 = 20-hydroxy-leukotriene B4 + oxidized [NADPH--hemoprotein reductase] + H2O + H(+); 20-hydroxy-leukotriene B4 + reduced [NADPH--hemoprotein reductase] + O2 = 20-oxo-leukotriene B4 + oxidized [NADPH--hemoprotein reductase] + 2 H2O + H(+); 20-oxo-leukotriene B4 + reduced [NADPH--hemoprotein reductase] + O2 = 20-carboxy-leukotriene B4 + oxidized [NADPH--hemoprotein reductase] + H2O + 2 H(+); (5Z,8Z,11Z)-eicosatrienoate + reduced [NADPH--hemoprotein reductase] + O2 = 20-hydroxy-(5Z,8Z,11Z)-eicosatrienoate + oxidized [NADPH--hemoprotein reductase] + H2O + H(+); (5Z,8Z,11Z,14Z)-eicosatetraenoate + reduced [NADPH--hemoprotein reductase] + O2 = 20-hydroxy-(5Z,8Z,11Z,14Z)-eicosatetraenoate + oxidized [NADPH--hemoprotein reductase] + H2O + H(+); (5Z,8Z,11Z,14Z,17Z)-eicosapentaenoate + reduced [NADPH--hemoprotein reductase] + O2 = 19-hydroxy-(5Z,8Z,11Z,14Z,17Z)-eicosapentaenoate + oxidized [NADPH--hemoprotein reductase] + H2O + H(+); (5Z,8Z,11Z,14Z,17Z)-eicosapentaenoate + reduced [NADPH--hemoprotein reductase] + O2 = 20-hydroxy-(5Z,8Z,11Z,14Z,17Z)-eicosapentaenoate + oxidized [NADPH--hemoprotein reductase] + H2O + H(+); (4Z,7Z,10Z,13Z,16Z,19Z)-docosahexaenoate + reduced [NADPH--hemoprotein reductase] + O2 = 21-hydroxy-(4Z,7Z,10Z,13Z,16Z,19Z)-docosahexaenoate + oxidized [NADPH--hemoprotein reductase] + H2O + H(+); (4Z,7Z,10Z,13Z,16Z,19Z)-docosahexaenoate + reduced [NADPH--hemoprotein reductase] + O2 = 22-hydroxy-(4Z,7Z,10Z,13Z,16Z,19Z)-docosahexaenoate + oxidized [NADPH--hemoprotein reductase] + H2O + H(+); 8,9-epoxy-(5Z,11Z,14Z)-eicosatrienoate + reduced [NADPH--hemoprotein reductase] + O2 = 20-hydroxy-8,9-epoxy-(5Z,11Z,14Z)-eicosatrienoate + oxidized [NADPH--hemoprotein reductase] + H2O + H(+); 11,12-epoxy-(5Z,8Z,14Z)-eicosatrienoate + reduced [NADPH--hemoprotein reductase] + O2 = 20-hydroxy-11,12-epoxy-(5Z,8Z,14Z)-eicosatrienoate + oxidized [NADPH--hemoprotein reductase] + H2O + H(+); 14,15-epoxy-(5Z,8Z,11Z)-eicosatrienoate + reduced [NADPH--hemoprotein reductase] + O2 = 20-hydroxy-14,15-epoxy-(5Z,8Z,11Z)-eicosatrienoate + oxidized [NADPH--hemoprotein reductase] + H2O + H(+); 12,13-epoxy-(9Z)-octadecenoate + reduced [NADPH--hemoprotein reductase] + O2 = 18-hydroxy-12,13-epoxy-(9Z)-octadecenoate + oxidized [NADPH--hemoprotein reductase] + H2O + H(+); 9,10-epoxy-(12Z)-octadecenoate + reduced [NADPH--hemoprotein reductase] + O2 = 18-hydroxy-9,10-epoxy-(12Z)-octadecenoate + oxidized [NADPH--hemoprotein reductase] + H2O + H(+); 9,10-epoxyoctadecanoate + reduced [NADPH--hemoprotein reductase] + O2 = 18-hydroxy-9,10-epoxy-octadecanoate + oxidized [NADPH--hemoprotein reductase] + H2O + H(+); (12R)-hydroxy-(9Z)-octadecenoate + reduced [NADPH--hemoprotein reductase] + O2 = (12R),18-dihydroxy-(9Z)-octadecenoate + oxidized [NADPH--hemoprotein reductase] + H2O + H(+); 12-hydroxyoctadecanoate + reduced [NADPH--hemoprotein reductase] + O2 = 12,18-dihydroxyoctadecanoate + oxidized [NADPH--hemoprotein reductase] + H2O + H(+); 5-hydroxy-(6E,8Z,11Z,14Z)-eicosatetraenoate + reduced [NADPH--hemoprotein reductase] + O2 = 5,20-dihydroxy-(6E,8Z,11Z,14Z)-eicosatetraenoate + oxidized [NADPH--hemoprotein reductase] + H2O + H(+); 8-hydroxy-(5Z,9E,11Z,14Z)-eicosatetraenoate + reduced [NADPH--hemoprotein reductase] + O2 = 8,20-dihydroxy-(5Z,9E,11Z,14Z)-eicosatetraenoate + oxidized [NADPH--hemoprotein reductase] + H2O + H(+); 12-hydroxy-(5Z,8Z,10E,14Z)-eicosatetraenoate + reduced [NADPH--hemoprotein reductase] + O2 = 12,20-dihydroxy-(5Z,8Z,10E,14Z)-eicosatetraenoate + oxidized [NADPH--hemoprotein reductase] + H2O + H(+); 5-hydroxy-(6E,8Z,11Z,14Z,17Z)-eicosapentaenoate + reduced [NADPH--hemoprotein reductase] + O2 = 5,20-dihydroxy-(6E,8Z,11Z,14Z,17Z)-eicosapentaenoate + oxidized [NADPH--hemoprotein reductase] + H2O + H(+); lipoxin A4 + reduced [NADPH--hemoprotein reductase] + O2 = 20-hydroxy-lipoxin A4 + oxidized [NADPH--hemoprotein reductase] + H2O + H(+); lipoxin B4 + reduced [NADPH--hemoprotein reductase] + O2 = 20-hydroxy-lipoxin B4 + oxidized [NADPH--hemoprotein reductase] + H2O + H(+); 22-hydroxydocosanoate + reduced [NADPH--hemoprotein reductase] + O2 = 22-oxodocosanoate + oxidized [NADPH--hemoprotein reductase] + 2 H2O + H(+); 22-oxodocosanoate + reduced [NADPH--hemoprotein reductase] + O2 = docosanedioate + oxidized [NADPH--hemoprotein reductase] + H2O + 2 H(+); docosanoate + reduced [NADPH--hemoprotein reductase] + O2 = 22-hydroxydocosanoate + oxidized [NADPH--hemoprotein reductase] + H2O + H(+); tetracosanoate + reduced [NADPH--hemoprotein reductase] + O2 = 24-hydroxytetracosanoate + oxidized [NADPH--hemoprotein reductase] + H2O + H(+); hexacosanoate + reduced [NADPH--hemoprotein reductase] + O2 = 26-hydroxyhexacosanoate + oxidized [NADPH--hemoprotein reductase] + H2O + H(+); 26-hydroxyhexacosanoate + reduced [NADPH--hemoprotein reductase] + O2 = 26-oxohexacosanoate + oxidized [NADPH--hemoprotein reductase] + 2 H2O + H(+); 26-oxohexacosanoate + reduced [NADPH--hemoprotein reductase] + O2 = hexacosanedioate + oxidized [NADPH--hemoprotein reductase] + H2O + 2 H(+); 3-hydroxyoctadecanoate + reduced [NADPH--hemoprotein reductase] + O2 = 3,18-dihydroxyoctadecanoate + oxidized [NADPH--hemoprotein reductase] + H2O + H(+); 3-hydroxyhexadecanoate + reduced [NADPH--hemoprotein reductase] + O2 = 3,16-dihydroxyhexadecanoate + oxidized [NADPH--hemoprotein reductase] + H2O + H(+)
- Cytochrome P450 2C44 (EC 1.14.14.-), 1 protein: (5Z,8Z,11Z,14Z)-eicosatetraenoate + reduced [NADPH--hemoprotein reductase] + O2 = (8R,9S)-epoxy-(5Z,11Z,14Z)-eicosatrienoate + oxidized [NADPH--hemoprotein reductase] + H2O + H(+); (5Z,8Z,11Z,14Z)-eicosatetraenoate + reduced [NADPH--hemoprotein reductase] + O2 = (11R,12S)-epoxy-(5Z,8Z,14Z)-eicosatrienoate + oxidized [NADPH--hemoprotein reductase] + H2O + H(+); (5Z,8Z,11Z,14Z)-eicosatetraenoate + reduced [NADPH--hemoprotein reductase] + O2 = 14,15-epoxy-(5Z,8Z,11Z)-eicosatrienoate + oxidized [NADPH--hemoprotein reductase] + H2O + H(+); (5Z,8Z,11Z,14Z,17Z)-eicosapentaenoate + reduced [NADPH--hemoprotein reductase] + O2 = 8,9-epoxy-(5Z,11Z,14Z,17Z)-eicosatetraenoate + oxidized [NADPH--hemoprotein reductase] + H2O + H(+); (5Z,8Z,11Z,14Z,17Z)-eicosapentaenoate + reduced [NADPH--hemoprotein reductase] + O2 = 11,12-epoxy-(5Z,8Z,14Z,17Z)-eicosatetraenoate + oxidized [NADPH--hemoprotein reductase] + H2O + H(+); (5Z,8Z,11Z,14Z,17Z)-eicosapentaenoate + reduced [NADPH--hemoprotein reductase] + O2 = 14,15-epoxy-(5Z,8Z,11Z,17Z)-eicosatetraenoate + oxidized [NADPH--hemoprotein reductase] + H2O + H(+); (5Z,8Z,11Z,14Z,17Z)-eicosapentaenoate + reduced [NADPH--hemoprotein reductase] + O2 = (17R,18S)-epoxy-(5Z,8Z,11Z,14Z)-eicosatetraenoate + oxidized [NADPH--hemoprotein reductase] + H2O + H(+); (5Z,8Z,11Z,14Z,17Z)-eicosapentaenoate + reduced [NADPH--hemoprotein reductase] + O2 = (17S,18R)-epoxy-(5Z,8Z,11Z,14Z)-eicosatetraenoate + oxidized [NADPH--hemoprotein reductase] + H2O + H(+); 20-hydroxy-(5Z,8Z,11Z,14Z)-eicosatetraenoate + reduced [NADPH--hemoprotein reductase] + O2 = 20-hydroxy-8,9-epoxy-(5Z,11Z,14Z)-eicosatrienoate + oxidized [NADPH--hemoprotein reductase] + H2O + H(+)
- Cytochrome P450 2C29 (EC 1.14.14.1), 1 protein: an organic molecule + reduced [NADPH--hemoprotein reductase] + O2 = an alcohol + oxidized [NADPH--hemoprotein reductase] + H2O + H(+); (5Z,8Z,11Z,14Z)-eicosatetraenoate + reduced [NADPH--hemoprotein reductase] + O2 = 14,15-epoxy-(5Z,8Z,11Z)-eicosatrienoate + oxidized [NADPH--hemoprotein reductase] + H2O + H(+)
- Cytochrome P450 2C37 (EC 1.14.14.1), 1 protein: an organic molecule + reduced [NADPH--hemoprotein reductase] + O2 = an alcohol + oxidized [NADPH--hemoprotein reductase] + H2O + H(+); (5Z,8Z,11Z,14Z)-eicosatetraenoate + reduced [NADPH--hemoprotein reductase] + O2 = 12-hydroxy-(5Z,8Z,10E,14Z)-eicosatetraenoate + oxidized [NADPH--hemoprotein reductase] + H2O + H(+)
- Cytochrome P450 2C38 (EC 1.14.14.1), 1 protein: an organic molecule + reduced [NADPH--hemoprotein reductase] + O2 = an alcohol + oxidized [NADPH--hemoprotein reductase] + H2O + H(+); (5Z,8Z,11Z,14Z)-eicosatetraenoate + reduced [NADPH--hemoprotein reductase] + O2 = 11,12-epoxy-(5Z,8Z,14Z)-eicosatrienoate + oxidized [NADPH--hemoprotein reductase] + H2O + H(+)
- Cytochrome P450 2C39 (EC 1.14.14.1), 1 protein: an organic molecule + reduced [NADPH--hemoprotein reductase] + O2 = an alcohol + oxidized [NADPH--hemoprotein reductase] + H2O + H(+); (5Z,8Z,11Z,14Z)-eicosatetraenoate + reduced [NADPH--hemoprotein reductase] + O2 = 11,12-epoxy-(5Z,8Z,14Z)-eicosatrienoate + oxidized [NADPH--hemoprotein reductase] + H2O + H(+); (5Z,8Z,11Z,14Z)-eicosatetraenoate + reduced [NADPH--hemoprotein reductase] + O2 = 14,15-epoxy-(5Z,8Z,11Z)-eicosatrienoate + oxidized [NADPH--hemoprotein reductase] + H2O + H(+)
- Cytochrome P450 2C40 (EC 1.14.14.-), 1 protein: (5Z,8Z,11Z,14Z)-eicosatetraenoate + reduced [NADPH--hemoprotein reductase] + O2 = 16(R)-hydroxy-(5Z,8Z,11Z,14Z)-eicosatetraenoate + oxidized [NADPH--hemoprotein reductase] + H2O + H(+); (5Z,8Z,11Z,14Z)-eicosatetraenoate + reduced [NADPH--hemoprotein reductase] + O2 = 16(S)-hydroxy-(5Z,8Z,11Z,14Z)-eicosatetraenoate + oxidized [NADPH--hemoprotein reductase] + H2O + H(+); (5Z,8Z,11Z,14Z)-eicosatetraenoate + reduced [NADPH--hemoprotein reductase] + O2 = (14R,15S)-epoxy-(5Z,8Z,11Z)-eicosatrienoate + oxidized [NADPH--hemoprotein reductase] + H2O + H(+); (5Z,8Z,11Z,14Z)-eicosatetraenoate + reduced [NADPH--hemoprotein reductase] + O2 = (14S,15R)-epoxy-(5Z,8Z,11Z)-eicosatrienoate + oxidized [NADPH--hemoprotein reductase] + H2O + H(+)
- Cytochrome P450 2J4 (EC 1.14.14.1), 1 protein: an organic molecule + reduced [NADPH--hemoprotein reductase] + O2 = an alcohol + oxidized [NADPH--hemoprotein reductase] + H2O + H(+); (5Z,8Z,11Z,14Z)-eicosatetraenoate + reduced [NADPH--hemoprotein reductase] + O2 = 19-hydroxy-(5Z,8Z,11Z,14Z)-eicosatetraenoate + oxidized [NADPH--hemoprotein reductase] + H2O + H(+); all-trans-retinal + reduced [NADPH--hemoprotein reductase] + O2 = all-trans-retinoate + oxidized [NADPH--hemoprotein reductase] + H2O + 2 H(+); 9-cis-retinal + reduced [NADPH--hemoprotein reductase] + O2 = 9-cis-retinoate + oxidized [NADPH--hemoprotein reductase] + H2O + 2 H(+)
- Cytochrome P450 2C11 (EC 1.14.14.1), 1 protein: an organic molecule + reduced [NADPH--hemoprotein reductase] + O2 = an alcohol + oxidized [NADPH--hemoprotein reductase] + H2O + H(+); testosterone + reduced [NADPH--hemoprotein reductase] + O2 = 2alpha,17beta-dihydroxyandrost-4-en-3-one + oxidized [NADPH--hemoprotein reductase] + H2O + H(+); testosterone + reduced [NADPH--hemoprotein reductase] + O2 = 16alpha,17beta-dihydroxyandrost-4-en-3-one + oxidized [NADPH--hemoprotein reductase] + H2O + H(+); (5Z,8Z,11Z,14Z)-eicosatetraenoate + reduced [NADPH--hemoprotein reductase] + O2 = (8R,9S)-epoxy-(5Z,11Z,14Z)-eicosatrienoate + oxidized [NADPH--hemoprotein reductase] + H2O + H(+); (5Z,8Z,11Z,14Z)-eicosatetraenoate + reduced [NADPH--hemoprotein reductase] + O2 = (8S,9R)-epoxy-(5Z,11Z,14Z)-eicosatrienoate + oxidized [NADPH--hemoprotein reductase] + H2O + H(+); (5Z,8Z,11Z,14Z)-eicosatetraenoate + reduced [NADPH--hemoprotein reductase] + O2 = (11R,12S)-epoxy-(5Z,8Z,14Z)-eicosatrienoate + oxidized [NADPH--hemoprotein reductase] + H2O + H(+); (5Z,8Z,11Z,14Z)-eicosatetraenoate + reduced [NADPH--hemoprotein reductase] + O2 = (11S,12R)-epoxy-(5Z,8Z,14Z)-eicosatrienoate + oxidized [NADPH--hemoprotein reductase] + H2O + H(+); (5Z,8Z,11Z,14Z)-eicosatetraenoate + reduced [NADPH--hemoprotein reductase] + O2 = (14R,15S)-epoxy-(5Z,8Z,11Z)-eicosatrienoate + oxidized [NADPH--hemoprotein reductase] + H2O + H(+); (5Z,8Z,11Z,14Z)-eicosatetraenoate + reduced [NADPH--hemoprotein reductase] + O2 = (14S,15R)-epoxy-(5Z,8Z,11Z)-eicosatrienoate + oxidized [NADPH--hemoprotein reductase] + H2O + H(+); (5Z,8Z,11Z,14Z,17Z)-eicosapentaenoate + reduced [NADPH--hemoprotein reductase] + O2 = 8,9-epoxy-(5Z,11Z,14Z,17Z)-eicosatetraenoate + oxidized [NADPH--hemoprotein reductase] + H2O + H(+); (5Z,8Z,11Z,14Z,17Z)-eicosapentaenoate + reduced [NADPH--hemoprotein reductase] + O2 = 11,12-epoxy-(5Z,8Z,14Z,17Z)-eicosatetraenoate + oxidized [NADPH--hemoprotein reductase] + H2O + H(+); (5Z,8Z,11Z,14Z,17Z)-eicosapentaenoate + reduced [NADPH--hemoprotein reductase] + O2 = 14,15-epoxy-(5Z,8Z,11Z,17Z)-eicosatetraenoate + oxidized [NADPH--hemoprotein reductase] + H2O + H(+); (5Z,8Z,11Z,14Z,17Z)-eicosapentaenoate + reduced [NADPH--hemoprotein reductase] + O2 = (17S,18R)-epoxy-(5Z,8Z,11Z,14Z)-eicosatetraenoate + oxidized [NADPH--hemoprotein reductase] + H2O + H(+); (5Z,8Z,11Z,14Z,17Z)-eicosapentaenoate + reduced [NADPH--hemoprotein reductase] + O2 = (17R,18S)-epoxy-(5Z,8Z,11Z,14Z)-eicosatetraenoate + oxidized [NADPH--hemoprotein reductase] + H2O + H(+)
- Cytochrome P450 2C23 (EC 1.14.14.-), 1 protein: (5Z,8Z,11Z,14Z)-eicosatetraenoate + reduced [NADPH--hemoprotein reductase] + O2 = (8R,9S)-epoxy-(5Z,11Z,14Z)-eicosatrienoate + oxidized [NADPH--hemoprotein reductase] + H2O + H(+); (5Z,8Z,11Z,14Z)-eicosatetraenoate + reduced [NADPH--hemoprotein reductase] + O2 = (11R,12S)-epoxy-(5Z,8Z,14Z)-eicosatrienoate + oxidized [NADPH--hemoprotein reductase] + H2O + H(+); (5Z,8Z,11Z,14Z)-eicosatetraenoate + reduced [NADPH--hemoprotein reductase] + O2 = (11S,12R)-epoxy-(5Z,8Z,14Z)-eicosatrienoate + oxidized [NADPH--hemoprotein reductase] + H2O + H(+); (5Z,8Z,11Z,14Z)-eicosatetraenoate + reduced [NADPH--hemoprotein reductase] + O2 = (14R,15S)-epoxy-(5Z,8Z,11Z)-eicosatrienoate + oxidized [NADPH--hemoprotein reductase] + H2O + H(+); (5Z,8Z,11Z,14Z)-eicosatetraenoate + reduced [NADPH--hemoprotein reductase] + O2 = (14S,15R)-epoxy-(5Z,8Z,11Z)-eicosatrienoate + oxidized [NADPH--hemoprotein reductase] + H2O + H(+); (5Z,8Z,11Z,14Z,17Z)-eicosapentaenoate + reduced [NADPH--hemoprotein reductase] + O2 = 8,9-epoxy-(5Z,11Z,14Z,17Z)-eicosatetraenoate + oxidized [NADPH--hemoprotein reductase] + H2O + H(+); (5Z,8Z,11Z,14Z,17Z)-eicosapentaenoate + reduced [NADPH--hemoprotein reductase] + O2 = 11,12-epoxy-(5Z,8Z,14Z,17Z)-eicosatetraenoate + oxidized [NADPH--hemoprotein reductase] + H2O + H(+); (5Z,8Z,11Z,14Z,17Z)-eicosapentaenoate + reduced [NADPH--hemoprotein reductase] + O2 = 14,15-epoxy-(5Z,8Z,11Z,17Z)-eicosatetraenoate + oxidized [NADPH--hemoprotein reductase] + H2O + H(+); (5Z,8Z,11Z,14Z,17Z)-eicosapentaenoate + reduced [NADPH--hemoprotein reductase] + O2 = (17R,18S)-epoxy-(5Z,8Z,11Z,14Z)-eicosatetraenoate + oxidized [NADPH--hemoprotein reductase] + H2O + H(+); (5Z,8Z,11Z,14Z,17Z)-eicosapentaenoate + reduced [NADPH--hemoprotein reductase] + O2 = (17S,18R)-epoxy-(5Z,8Z,11Z,14Z)-eicosatetraenoate + oxidized [NADPH--hemoprotein reductase] + H2O + H(+); 20-hydroxy-(5Z,8Z,11Z,14Z)-eicosatetraenoate + reduced [NADPH--hemoprotein reductase] + O2 = 20-hydroxy-8,9-epoxy-(5Z,11Z,14Z)-eicosatrienoate + oxidized [NADPH--hemoprotein reductase] + H2O + H(+)
